no2-dependent il-12 pathway in nk cells

Organism: Homo sapiens
Source: BioCarta (as imported by the Pathway Interaction Database) no2il12pathway

Outcomes:
- positive regulation of natural killer cell mediated cytotoxicity: activated by: IFN-gamma (IFNG)
- interleukin-12 biosynthetic process: negative regulators: nitrogen monoxide

Steps (the source gives no order; links and order are inferred where one step's product is used by another):

1. Complex assembly
Reaction: IL-12 [extracellular region] + IL-12R → IL-12/IL-12R
Where:
  IL-12 = any of interleukin 12B (IL12B), interleukin 12A (IL12A)
  IL-12R = complex of interleukin 12 receptor beta 1 (IL12RB1), interleukin 12 receptor beta 2 (IL12RB2)
  IL-12/IL-12R = complex of interleukin 12 receptor beta 2 (IL12RB2), interleukin 12 receptor beta 1 (IL12RB1), IL-12
Leads to: step 2

2.
Reaction: JAK2 → JAK2 {active}
Enzyme or catalyst: IL-12/IL-12R
Leads to: step 3

3.
Reaction: TYK2 → TYK2 {active}
Enzyme or catalyst: JAK2 {active}
Leads to: step 5

4.
Reaction: (s)-2-amino-5-guanidinovaleric acid → 2-amino-5-ureidovaleric acid + nitrogen monoxide
Enzyme or catalyst: NOSII (NOS2)
Leads to: step 5, interleukin-12 biosynthetic process

5.
Reaction: STAT4 → STAT4 {active} [cytoplasm]
Enzyme or catalyst: TYK2 {active} | nitrogen monoxide
Leads to: step 6

6. Transport
Reaction: STAT4 {active} [cytoplasm] → STAT4 {active} [nucleus]
Leads to: step 7

7. Gene expression
Product: IFN-gamma (IFNG)
Activated by: STAT4 {active} [nucleus]
Leads to: positive regulation of natural killer cell mediated cytotoxicity

8.
Reaction: NOSII (NOS2) → NOSII (NOS2) {inactive}
Enzyme or catalyst: L:-NIL

Genes (9): IFNG, IL12A, IL12B, IL12RB1, IL12RB2, JAK2, NOS2, STAT4, TYK2